MNXR118293: reaction in the MetaNetX namespace

Reaction: 5-dehydro-L-gluconate + H(+) + NADPH = D-idonate + NADP(+)
Mass and charge balanced.
Compounds:
- 5-dehydro-L-gluconate (MNXM114460; chebi:137108), C6H9O7, charge -1, SMILES O=C([O-])[C@@H](O)[C@H](O)[C@@H](O)C(=O)CO
- H(+) (MNXM1; mnx:PROTON), H, charge 1, SMILES [H+]
- NADPH (MNXM738702; chebi:57783), C21H26N7O17P3, charge -4, SMILES NC(=O)C1=CN([C@@H]2O[C@H](COP(=O)([O-])OP(=O)([O-])OC[C@H]3O[C@@H](N4C=NC5=C4N=CN=C5N)[C@H](OP(=O)([O-])[O-])[C@@H]3O)[C@@H](O)[C@H]2O)C=CC1
- D-idonate (MNXM114501; metacycM:CPD-14807), C6H11O7, charge -1, SMILES O=C([O-])[C@@H](O)[C@H](O)[C@@H](O)[C@H](O)CO
- NADP(+) (MNXM5; chebi:58349), C21H25N7O17P3, charge -3, SMILES NC(=O)C1=CC=C[N+]([C@@H]2O[C@H](COP(=O)([O-])OP(=O)([O-])OC[C@H]3O[C@@H](N4C=NC5=C4N=CN=C5N)[C@H](OP(=O)([O-])[O-])[C@@H]3O)[C@@H](O)[C@H]2O)=C1
EC numbers: 1.1.1

The same reaction in each source database:
- MetaCyc RXN-13774: D-idonate + NADP+ <= 5-dehydro-L-gluconate + NADPH + H+
- ModelSEED rxn43149: NADP + D-idonate = NADPH + H+ + 5-dehydro-L-gluconate
